3 reactions in ModelSEED biochemistry, ordered through shared intermediates.

1. O2 + Palmitoyl-ACP + Donor-H2 <=> 2 H2O + Acceptor + Palmitoleoyl-ACPs
  RXN-8389.c, rxn24883; EC 1.14.99.-
2. H2O + Palmitoleoyl-ACPs <=> H+ + Palmitoleic acid + ACP
  RXN-9550.c, rxn25653; EC 3.1.2.14
3. O2 + 3 H+ + Palmitoyl-ACP + 2 Reduced-ferredoxins <=> 2 H2O + 2 Oxidized-ferredoxins + Palmitoleoyl-ACPs
  unnamed reaction, rxn42955

Name of this MetaCyc pathway: palmitoleate biosynthesis II (plants and bacteria)
Classes: Palmitoleate Biosynthesis; Unsaturated Fatty Acid Biosynthesis; Fatty Acid Biosynthesis; Fatty Acid and Lipid Biosynthesis